UBX3 (SGD:S000002249)
GO-CAM causal activity model. Organism: Saccharomyces cerevisiae S288C.

Annotated activities:
- UBX3 has clathrin binding [direct assay: PMID 26362318]
- UBX3 acts in clathrin-dependent endocytosis [mutant phenotype: PMID 26362318]
- UBX3 acts causally upstream of or within EGAD pathway [mutant phenotype: PMID 31368600]
Other statements:
- UBX3 (located in clathrin-coated vesicle) [direct assay: PMID 26362318]
- UBX3 (located in cytoplasm) [high throughput direct assay: PMID 14562095]
- UBX3 (located in endoplasmic reticulum) [high throughput direct assay: PMID 26928762]
- UBX3 (part of Dsc E3 ubiquitin ligase complex) [direct assay: PMID 22681890]